CCBE1 (Homo sapiens): relations recorded in Comparative Toxicogenomics Database
Gene-to-gene relations here were derived automatically, often by joining two papers through a shared chemical. They need not mean that one gene acts on the other.

CCBE1 has its expression controlled by NOG [PMID 27188386]; TGFB1 [PMID 30165855].
CCBE1 is affected by 17beta-estradiol [PMID 30165855]; 3-Nitrobenzanthrone [PMID 34036453]; 4,4'-sulfonyldiphenol [PMID 31601247]; 4-nonylphenol [PMID 23626723]; 4-tert-octylphenol [PMID 23626723]; Aflatoxin B2 alpha [PMID 30157460]; CGP 52608 [PMID 28238834]; Didecyldimethylammonium [PMID 32763356]; N(alpha)-methyl-L-tryptophan [PMID 31054353]; O-methyleugenol [PMID 32234424]; aflatoxin B1 [PMID 30157460]; all-trans-retinoic acid [PMID 21934132, 23724009]; aristolochic acid A [PMID 33212167]; avobenzone [PMID 31016361]; benzo[a]pyrene [PMID 22178795, 27901495]; benzo[e]pyrene [PMID 30157460]; bisphenol A [PMID 25181051, 29275510]; cisplatin [PMID 27392435]; crocidolite asbestos [PMID 29523930]; disodium selenite [PMID 18175754]; dorsomorphin [PMID 27188386]; folic acid [PMID 24657277]; gold molecular entity [PMID 34973136]; hydrogen peroxide [PMID 21179406]; maleic acid [PMID 28392987].
CCBE1 is affected by mercury dibromide [PMID 26272509, 27188386]; methapyrilene [PMID 30157460]; methotrexate [PMID 24657277]; methylarsonous acid [PMID 24625837]; p-chloromercuribenzoic acid [PMID 26272509, 27188386]; phenylmercury acetate [PMID 27188386]; propanal [PMID 26079696]; silicon dioxide [PMID 25895662]; sodium arsenite [PMID 34032870]; temozolomide [PMID 31758290]; trichostatin A [PMID 24935251]; valproic acid [PMID 23179753, 24383497, 24935251, 25979313, 26272509, 27188386 and 1 more].
CCBE1 is in a complex with RORA.